# Notch pathway
Organism: Homo sapiens
Source: ICELLNET v2

Ligand -> receptor pairs (+ joins subunits):
1. CNTN1 -> NOTCH1 (PMID 14567914)
2. DLK1 -> NOTCH1 (PMID 16921404)
3. DLL3 -> NOTCH1 (PMID 16921404)
4. DLL1 -> NOTCH1 (PMID 21685328)
5. JAG1 -> NOTCH1 (PMID 15137944, 18292500, 16921404)
6. DLL4 -> NOTCH1 (PMID 15137944, 19494260)
7. JAG2 -> NOTCH1 (PMID 22503540, 21352254, 16921404)
8. CNTN1 -> NOTCH2 (PMID 14567914)
9. DLL3 -> NOTCH2 (PMID 16921404)
10. JAG1 -> NOTCH2 (PMID 16921404)
11. JAG2 -> NOTCH2 (PMID 16921404)
12. DLL1 -> NOTCH2 (PMID 21685328)
13. DLK1 -> NOTCH2 (PMID 22353464)
14. DLL4 -> NOTCH2 (PMID 15137944, 19494260)
15. MDK -> NOTCH2 (PMID 18469519)
16. DLL3 -> NOTCH3 (PMID 16921404)
17. JAG1 -> NOTCH3 (PMID 16921404)
18. JAG2 -> NOTCH3 (PMID 16921404)
19. DLL1 -> NOTCH3 (PMID 21685328)
20. DLK1 -> NOTCH3 (PMID 22353464)
21. DLL4 -> NOTCH3 (PMID 15137944, 19494260)
22. DLL1 -> NOTCH4 (PMID 16921404)
23. DLL3 -> NOTCH4 (PMID 16921404)
24. DLL4 -> NOTCH4 (PMID 16921404)
25. JAG1 -> NOTCH4 (PMID 16921404)
26. JAG2 -> NOTCH4 (PMID 16921404)
27. DLK1 -> NOTCH4 (PMID 22353464)

Ligand-side genes: CNTN1 (Contactin-1); DLK1 (Protein delta homolog 1); DLL1 (Delta-like protein 1); DLL3 (Delta-like protein 3); DLL4 (Delta-like protein 4); JAG1 (Protein jagged-1); JAG2 (Protein jagged-2); MDK (Midkine)
Receptor genes: NOTCH1 (Neurogenic locus notch homolog protein 1); NOTCH2 (Neurogenic locus notch homolog protein 2); NOTCH3 (Neurogenic locus notch homolog protein 3); NOTCH4 (Neurogenic locus notch homolog protein 4)